iSynCJ816: Threonine and Lysine Metabolism
Organism: Synechocystis sp. PCC 6803
13 reactions and 13 genes.
The model file names no subsystems; reactions are grouped by the subsystem or pathway that their identifiers have in BiGG, VMH, KEGG or MetaCyc, so a group may be only a fragment of its pathway.

- L-Aspartate + ATP C10H12N5O13P3 -> 4-Phospho-L-aspartate + ADP C10H12N5O10P2 in the cytosol. Aspartate kinase (EC 2.7.2.4), encoded by SGL_RS17290. Rhea 23779, 23777; KEGG R00480; MetaNetX MNXR96085.
- 4-Phospho-L-aspartate + H+ + NADPH -> L-Aspartate 4-semialdehyde + NADP+ + Phosphate in the cytosol. Aspartate-semialdehyde dehydrogenase (EC 1.2.1.11), encoded by SGL_RS16920. Rhea 24285, 24284; KEGG R02291; MetaNetX MNXR96039.
- L-Aspartate 4-semialdehyde + H+ + NADPH -> L-Homoserine + NADP+ in the cytosol. Homoserine dehydrogenase (NADPH) (EC 1.1.1.3), encoded by SGL_RS14120. Rhea 15761, 15764; KEGG R01775; MetaNetX MNXR100734.
- ATP C10H12N5O13P3 + L-Homoserine -> ADP C10H12N5O10P2 + H+ + O-Phospho-L-homoserine in the cytosol. Homoserine kinase (EC 2.7.1.39), encoded by thrB [SGL_RS07645]. Rhea 13985, 13987; KEGG R01771; MetaNetX MNXR100737.
- H2O + O-Phospho-L-homoserine -> Phosphate + L-Threonine in the cytosol. Threonine synthase (EC 4.2.3.1), encoded by SGL_RS10720 or SGL_RS07980. Rhea 10842, 10841; KEGG R01466; MetaNetX MNXR104846.
- L-Aspartate 4-semialdehyde + Pyruvate -> 2,3-Dihydrodipicolinate + 2 H2O + H+ in the cytosol. Dihydrodipicolinate synthase, encoded by dapA [SGL_RS16925]. Rhea 14846, 14848; MetaNetX MNXR125801.
- 2,3-Dihydrodipicolinate + H+ + NADPH -> NADP+ + 2,3,4,5-Tetrahydrodipicolinate in the cytosol. Dihydrodipicolinate reductase (NADPH) (EC 1.3.1.26), encoded by SGL_RS02200. MetaNetX MNXR134418.
- H2O + Succinyl-CoA + 2,3,4,5-Tetrahydrodipicolinate -> CoA + N-Succinyl-2-L-amino-6-oxoheptanedioate in the cytosol. Tetrahydrodipicolinate succinylase (EC 2.3.1.117), no gene assigned. Rhea 17325, 17327; KEGG R04365; MetaNetX MNXR104806.
- 2-Oxoglutarate + N-Succinyl-LL-2,6-diaminoheptanedioate <-> L-Glutamate + N-Succinyl-2-L-amino-6-oxoheptanedioate in the cytosol. Succinyldiaminopimelate transaminase (EC 2.6.1.17), encoded by SGL_RS13490 or SGL_RS03410. Rhea 11960, 11961; KEGG R04475; MetaNetX MNXR104301.
- H2O + N-Succinyl-LL-2,6-diaminoheptanedioate -> LL-2,6-Diaminoheptanedioate + Succinate in the cytosol. Succinyl-diaminopimelate desuccinylase (EC 3.5.1.18), no gene assigned. Rhea 22611, 22608; KEGG R02734; MetaNetX MNXR104300.
- LL-2,6-Diaminoheptanedioate <-> Meso-2,6-Diaminoheptanedioate in the cytosol. Diaminopimelate epimerase (EC 5.1.1.7), encoded by SGL_RS17890. Rhea 15396, 15395; KEGG R02735; MetaNetX MNXR97143.
- Meso-2,6-Diaminoheptanedioate + H+ -> CO2 + L-Lysine in the cytosol. Diaminopimelate decarboxylase (EC 4.1.1.20), encoded by lysA [SGL_RS16710]. Rhea 15101, 15104; KEGG R00451; MetaNetX MNXR97141.
- H+ + L-Lysine -> 1,5-Diaminopentane + CO2 in the cytosol. Lysine decarboxylase (EC 4.1.1.18), encoded by SGL_RS02955. Rhea 22353, 22354; KEGG R00462; MetaNetX MNXR101256.

Genes: thrB, SGL_RS10720, SGL_RS07980, SGL_RS14120, SGL_RS16920, SGL_RS17290, dapA, SGL_RS02200, SGL_RS17890, lysA, SGL_RS02955, SGL_RS13490, SGL_RS03410